SBML model, repository sybila/casq-fork: aeon_models model_map2 (part 1 of 3)

Created by CaSQ 1.3.1


Species
- RTK/Grb2/Sos/Ras/B-Raf/KSR1/MEK_complex: symbol csa11; levels 0-1
- RTK/Grb2/Sos/Ras/B-Raf/KSR1/MEK/ERK_complex: symbol csa12; levels 0-1
- GPCR/GRK/ARRB1/C-RAF/MEK/ERK_complex: symbol csa44; levels 0-1
- RTK/Grb2/SOS/RAS/C-RAF_complex: symbol csa68; levels 0-1
- RTK/Grb2/Sos/Ras/B-Raf_complex: symbol csa4; levels 0-1
- RTK/Grb2/Sos/Ras/p14/MP1/MEK_complex: symbol csa16; levels 0-1
- RTK/Grb2/Sos/Ras/p14/MP1/C-Raf/MEK_complex: symbol csa18; levels 0-1
- p14/MP1/MEK_complex: symbol csa15; levels 0-1
- RTK/Grb2/Sos/Ras/p14/MP1/C-Raf/MEK/ERK_complex: symbol csa19; levels 0-1
- p14/MP1_complex: symbol csa14; levels 0-1; fixed
- KSR1/MEK/IMP_complex: symbol csa10; levels 0-1; fixed
- RTK/Grb2/Sos/Ras_complex: symbol csa3; levels 0-1
- ARRB1/MEK/ERKmon_complex: symbol csa66; levels 0-1
- RTK/SRC/PLCG1_complex: symbol csa32; levels 0-1
- RTK/SRC_complex: symbol csa31; levels 0-1
- DAG/RASGRP1_complex: symbol csa33; levels 0-1
- Ca2+/DAG/RASGRP1_complex: symbol csa35; levels 0-1
- Ca2+/DAG/RASGRP1/RAS_complex: symbol csa37; levels 0-1
- Ca2+/DAG/RASGRP1/RAS/C-RAF_complex: symbol csa38; levels 0-1
- SEF/MEK/ERK_complex: symbol csa41; levels 0-1
- ERK/GSK3B/RSK_complex: symbol csa71; levels 0-1
- KSR1/MEK/ERKmon_complex: symbol csa61; levels 0-1
- KSR1/MEK/ERKdim_complex: symbol csa62; levels 0-1
- DUSP5/ERK_complex: symbol csa48; levels 0-1
- SEF/MEK/ERKdim_complex: symbol csa63; levels 0-1
- SEF/MEK_complex: symbol csa58; levels 0-1
- Grb2/Sos_complex: symbol csa21; levels 0-1
- ARRB1/MEK_complex: symbol csa60; levels 0-1
- DUSP6/ERK_complex: symbol csa49; levels 0-1
- RTK/Grb2/Sos_complex: symbol csa6; levels 0-1
- KSR/MEK_complex: symbol csa27; levels 0-1
- GPCR/GRK_complex_Early Endosomes: symbol csa65; levels 0-1
- ARRB1/MEK/ERKdim_complex: symbol csa67; levels 0-1
- GPCR/GRK_complex_Plasma Membrane: symbol csa64; levels 0-1
- CTNNB1/TCF/LEF_complex: symbol csa70; levels 0-1
- SEF/MEK/ERKmon_complex: symbol csa43; levels 0-1
- TNFRSF1A/TRADD/TRAF2_complex: symbol csa72; levels 0-1
- TNFRSF1A/TRADD_complex: symbol csa73; levels 0-1
- TNFRSF1A/TRADD/TRAF2/RIP1K_complex: symbol csa74; levels 0-1
- TNFRSF1B/TRAF2_complex: symbol csa75; levels 0-1
- IL1R1/MYD88/IRAK1_complex: symbol csa79; levels 0-1
- TGFBR1/TGFBR2_complex: symbol csa80; levels 0-1; fixed
- IL1R1/IRAK1/MYD88/TRAF6_complex: symbol csa78; levels 0-1
- TGFBR1/TGFBR2/TAB_complex: symbol csa76; levels 0-1
- IL1R1/MYD88_complex: symbol csa77; levels 0-1
- TNFRSF1A/TRADD/TRAF2/RIP1K/MAP3K5_complex: symbol csa91; levels 0-1
- IL1R1/IRAK1/MYD88/TRAF6/MAP3K7_complex: symbol csa83; levels 0-1
- TGFBR1/TGFBR2/TAB/MAP3K7_complex: symbol csa82; levels 0-1
- RTK/GRB2/SOS/RAS/MAP3K2_3_complex: symbol csa100; levels 0-1
- TNFRSF1A/TRADD/TRAF2/RIP1K/MAP3K2_3_complex: symbol csa92; levels 0-1
- TNFRSF1A/TRADD/TRAF2/RIP1K/MAP3K7_complex: symbol csa93; levels 0-1
- RTK/GRB2/SOS/RAS/MAP3K1_complex: symbol csa89; levels 0-1
- TNFRSF1B/TRAF2/MAP3K1_complex: symbol csa97; levels 0-1
- TNFRSF1B/TRAF2/MAP3K7_complex: symbol csa85; levels 0-1
- GADD45/MAP3K4_complex: symbol csa95; levels 0-1
- TXN/MAP3K5_complex: symbol csa96; levels 0-1; fixed
- TNFRSF1A/TRADD/TRAF2/RIP1K/MAP3K1_complex: symbol csa90; levels 0-1
- TNFRSF1B/TRAF2/MAP3K5_complex: symbol csa98; levels 0-1
- GPCR/GRK/ARRB1_complex: symbol csa46; levels 0-1
- TNFRSF1B/TRAF2/MAP3K2_3_complex: symbol csa94; levels 0-1
- DUSP1/JNK_complex: symbol csa106; levels 0-1
- Jun-Jun AP-1_complex: symbol csa103; levels 0-1
- Jun-Fos AP-1_complex: symbol csa104; levels 0-1
- Jun-ATF AP-1_complex: symbol csa105; levels 0-1
- DUSP1/p38_complex: symbol csa107; levels 0-1
- Smad2/Smad4_complex: symbol csa108; levels 0-1
- Smad3/Smad4_complex: symbol csa109; levels 0-1
- Ca2+/DAG/PKC_complex: symbol csa110; levels 0-1
- GRB2/GAB1_complex_Cytoplasm: symbol csa111; levels 0-1
- BAD/BCL2_complex: symbol csa112; levels 0-1; fixed
- GRB2/GAB1_complex_Cytoplasm_1: symbol csa113; levels 0-1
- RTK: symbol sa22; levels 0-1; fixed
- RAS: symbol sa28; levels 0-1; fixed
- BRAF: symbol sa48; levels 0-1; fixed
- ERK: symbol sa64; levels 0-1
- CASP9: symbol sa136; levels 0-1; fixed
- CASP9_phosphorylated: symbol sa137; levels 0-1
- IMP: symbol sa147; levels 0-1
- RASGRP1: symbol sa158; levels 0-1; fixed
- PLCG1: symbol sa166; levels 0-1; fixed
- PIP2_simple_molecule: symbol sa167; levels 0-1; fixed
- IP3_simple_molecule: symbol sa170; levels 0-1
- SRC: symbol sa171; levels 0-1; fixed
- DAG_simple_molecule: symbol sa169; levels 0-1
- SEF: symbol sa214; levels 0-1; fixed
- ARRB2: symbol sa236; levels 0-1; fixed
- RAF1: symbol sa240; levels 0-1
- DUSP6: symbol sa245; levels 0-1; fixed
- DUSP5: symbol sa248; levels 0-1; fixed
- ELK1_phosphorylated: symbol sa251; levels 0-1
- FOS: symbol sa254; levels 0-1
- ERK_phosphorylated_phosphorylated_Cytoplasm: symbol sa259; levels 0-1
- ERK_phosphorylated_phosphorylated_Nucleus: symbol sa260; levels 0-1
- Ca2+_ion: symbol sa275; levels 0-1
- CASP3: symbol sa278; levels 0-1
- proCASP3: symbol sa279; levels 0-1; fixed
- PLA2G4A_phosphorylated: symbol sa302; levels 0-1
- GRK: symbol sa311; levels 0-1; fixed
- RSK_phosphorylated_Nucleus: symbol sa325; levels 0-1
- RSK_phosphorylated_Cytoplasm: symbol sa326; levels 0-1
- MSK_phosphorylated: symbol sa328; levels 0-1
- CREB1_phosphorylated: symbol sa330; levels 0-1
- MEK: symbol sa264; levels 0-1
- RAF1_phosphorylated_Mitochondria: symbol sa338; levels 0-1
- BCL2: symbol sa339; levels 0-1
- BAD: symbol sa340; levels 0-1
- BAD_phosphorylated: symbol sa341; levels 0-1
- TCF/LEF: symbol sa342; levels 0-1; fixed
- GSK3B_Cytoplasm: symbol sa343; levels 0-1; fixed
- CTNNB1_Cytoplasm: symbol sa344; levels 0-1; fixed
- CTNNB1_Nucleus: symbol sa349; levels 0-1
- ERK_phosphorylated_phosphorylated_Mitochondria: symbol sa356; levels 0-1
- GSK3B_Mitochondria: symbol sa357; levels 0-1
- PPID_phosphorylated: symbol sa358; levels 0-1
- GSK3B_phosphorylated_Mitochondria: symbol sa361; levels 0-1
- CTNNB1_phosphorylated: symbol sa363; levels 0-1
- TRAF2: symbol sa368; levels 0-1; fixed
- TRADD: symbol sa370; levels 0-1; fixed
- TRAF6: symbol sa371; levels 0-1; fixed
- RIPK1: symbol sa372; levels 0-1; fixed
- IRAK1: symbol sa375; levels 0-1; fixed
- MYD88: symbol sa376; levels 0-1; fixed
- MAP3K7: symbol sa378; levels 0-1; fixed
- TAB: symbol sa379; levels 0-1; fixed
- MAP3K1: symbol sa380; levels 0-1; fixed
- MAP3K2_3: symbol sa383; levels 0-1; fixed
- GADD45: symbol sa384; levels 0-1
- MAP3K4: symbol sa385; levels 0-1; fixed
- MAP3K5: symbol sa386; levels 0-1
- TXN: symbol sa387; levels 0-1
- ROS_simple_molecule: symbol sa388; levels 0-1
- MAP2K4_phosphorylated_phosphorylated: symbol sa394; levels 0-1
- MAP2K3_phosphorylated_phosphorylated: symbol sa395; levels 0-1
- p38_phosphorylated_phosphorylated_Cytoplasm: symbol sa397; levels 0-1
- JNK: symbol sa398; levels 0-1
- JNK_phosphorylated_phosphorylated_Cytoplasm: symbol sa399; levels 0-1
- MAP2K7_phosphorylated_phosphorylated: symbol sa401; levels 0-1
- MAP2K6_phosphorylated_phosphorylated: symbol sa403; levels 0-1
- MAPKAPK_phosphorylated: symbol sa413; levels 0-1
- MNK_phosphorylated: symbol sa417; levels 0-1
- MAX_phosphorylated: symbol sa419; levels 0-1
- MYC: symbol sa420; levels 0-1
- NFAT_Cytoplasm: symbol sa423; levels 0-1; fixed
- NFAT_phosphorylated: symbol sa424; levels 0-1
- NFAT_Nucleus: symbol sa425; levels 0-1
- TAOK_phosphorylated: symbol sa530; levels 0-1
- FOS_phosphorylated: symbol sa536; levels 0-1
- JUN_phosphorylated: symbol sa537; levels 0-1
- ATF2_phosphorylated: symbol sa538; levels 0-1
- TP53: symbol sa543; levels 0-1
- TP53_phosphorylated: symbol sa544; levels 0-1
- DUSP1_don't care: symbol sa545; levels 0-1
- p38_phosphorylated_phosphorylated_Nucleus: symbol sa550; levels 0-1
- JNK_phosphorylated_phosphorylated_Nucleus: symbol sa551; levels 0-1
- DUSP1: symbol sa552; levels 0-1
- DUSP5_don't care: symbol sa553; levels 0-1
- MEK_phosphorylated_phosphorylated: symbol sa554; levels 0-1
- PPP2CA_unknown: symbol sa555; levels 0-1
- BCL2_gene: symbol sa652; levels 0-1
- FOS_gene: symbol sa653; levels 0-1
- EGR1_gene: symbol sa654; levels 0-1
- DUSP1_gene: symbol sa655; levels 0-1
- MMP13_gene: symbol sa656; levels 0-1
- GADD45_gene: symbol sa657; levels 0-1
- CDKN1A_gene: symbol sa658; levels 0-1
- MDM2_gene: symbol sa659; levels 0-1
- PERP_gene: symbol sa660; levels 0-1
- PMAIP1_gene: symbol sa661; levels 0-1
- DDB2_gene: symbol sa662; levels 0-1
- growth arrest_unknown: symbol sa667; levels 0-1
- apoptosis_unknown: symbol sa668; levels 0-1
- proliferation_unknown: symbol sa670; levels 0-1
- Smad2: symbol sa671; levels 0-1; fixed
- Smad3: symbol sa672; levels 0-1; fixed
- Smad4: symbol sa677; levels 0-1; fixed
- ATM: symbol sa678; levels 0-1; fixed
- MDM2: symbol sa679; levels 0-1
- CDKN2A_gene: symbol sa680; levels 0-1
- p14: symbol sa681; levels 0-1
- MYC_gene: symbol sa682; levels 0-1
- MST1_phosphorylated: symbol sa684; levels 0-1
- FOXO3_phosphorylated: symbol sa686; levels 0-1
- PKC: symbol sa687; levels 0-1; fixed
- p70_phosphorylated: symbol sa692; levels 0-1
- PI3K_phosphorylated: symbol sa696; levels 0-1
- PDK1_unknown: symbol sa698; levels 0-1
- AKT_phosphorylated: symbol sa700; levels 0-1
- p21_phosphorylated: symbol sa701; levels 0-1
- p21: symbol sa702; levels 0-1
- GSK3B_phosphorylated_Cytoplasm: symbol sa705; levels 0-1
- STAT1_unknown: symbol sa707; levels 0-1; fixed
- FRS2_phosphorylated: symbol sa709; levels 0-1
- SPRY_phosphorylated: symbol sa711; levels 0-1
- RAF1_phosphorylated_Cytoplasm: symbol sa712; levels 0-1
- GRB2: symbol sa716; levels 0-1; fixed
- SOS: symbol sa717; levels 0-1; fixed
- GAB1: symbol sa718; levels 0-1; fixed
- PTEN_gene: symbol sa719; levels 0-1
- PTEN: symbol sa720; levels 0-1

Logical rules
- RTK/Grb2/Sos/Ras/B-Raf/KSR1/MEK_complex: level 1 if csa4 = 1 and csa27 = 1; otherwise 0
   inputs: RTK/Grb2/Sos/Ras/B-Raf_complex (activates), KSR/MEK_complex (activates)
   References_begin: After having translocated to the plasma membrane, KSR1 is able to interact with activated B-Raf and ERK. PMID:17496910 References_end
- RTK/Grb2/Sos/Ras/B-Raf/KSR1/MEK/ERK_complex: level 1 if csa11 = 1 and sa64 = 1; otherwise 0
   inputs: RTK/Grb2/Sos/Ras/B-Raf/KSR1/MEK_complex (activates), ERK (activates)
   References_begin: ERK recruitment is enhanced by KSR1. ERK is then phosphorylated by MEK. PMID:19541618 References_end
- GPCR/GRK/ARRB1/C-RAF/MEK/ERK_complex: level 1 if csa46 = 1 and sa240 = 1 and sa64 = 1 and sa264 = 1; otherwise 0
   inputs: GPCR/GRK/ARRB1_complex (activates), RAF1 (activates), ERK (activates), MEK (activates)
   References_begin: The component kinases of the ERK cascade, Raf-1, MEK and ERK, assemble using beta-arrestin as a scaffold and leading to activation of ERK. Endocytosis of these receptor/beta-arrestin complexes by clathrin-coated pits results in the targeting of activated ERK to endosomal vesicles. The beta-arrestin occupied receptor undergoes internalisation into early endosomes. At the early endosome stage, beta-arrestin recruits both MEK1/2 and ERK1/2 and is likely to facilitate their activation upon GPCR stimulation. PMID:11226259, PMID:19565474 Modelling choices: - usual mechanism of C-RA
- RTK/Grb2/SOS/RAS/C-RAF_complex: level 1 if sa240 = 1 and csa3 = 1; otherwise 0
   inputs: RAF1 (activates), RTK/Grb2/Sos/Ras_complex (activates)
   References_begin: When Ras assumes an active conformation through binding of GTP, a subpopulation of the Raf-1 (C-Raf) protein molecules in cells translocates from the cytosol to the plasma membrane, via interaction with p21ras (not modelled). PMID:8929532 References_end
- RTK/Grb2/Sos/Ras/B-Raf_complex: level 1 if csa3 = 1 and sa48 = 1 and sa700 = 0 or csa12 = 1 or csa12 = 1; otherwise 0
   inputs: RTK/Grb2/Sos/Ras_complex (activates), BRAF (activates), AKT_phosphorylated (inhibits), RTK/Grb2/Sos/Ras/B-Raf/KSR1/MEK/ERK_complex (activates)
   References_begin: B-Raf is recruited on the plasma membrane by activated Ras. Activated Ras functions as an adapter that binds to Raf kinases with high aﬃnity and causes their translocation to the cell membrane, where Raf activation takes place. RasGTP and Sur-8 allow dephosphorylation of N-ter 14-3-3 binding site of Raf (not modelled) and, thus, its recruitment. Phosphorylation by Akt inhibits EGF-dependent activity of B-Raf and C-Raf. PMID:19541618, PMID:11023813, PMID:17496910, PMID:10869359 References_end References_begin: Docking of activated ERK to the KSR1 scaffold negatively regulates
- RTK/Grb2/Sos/Ras/p14/MP1/MEK_complex: level 1 if csa3 = 1 and csa15 = 1 or (sa555 = 1 or sa397 = 1 or csa104 = 1 or csa103 = 1 or csa105 = 1) and csa19 = 1; otherwise 0
   inputs: RTK/Grb2/Sos/Ras_complex (activates), p14/MP1/MEK_complex (activates), RTK/Grb2/Sos/Ras/p14/MP1/C-Raf/MEK/ERK_complex (activates), PPP2CA_unknown (activates), p38_phosphorylated_phosphorylated_Cytoplasm (activates), Jun-Fos AP-1_complex (activates), Jun-Jun AP-1_complex (activates), Jun-ATF AP-1_complex (activates)
   References_begin: Transfer of activated RTK/Grb2/Sos/RasGTP complex to late endosomes, where it binds p14/MP1/MEK1 complex, allowing the ERK cascade. Upon EGF stimulation, EGFR in complex with Grb2 is endocytosed and transported to late endosomes with Grb2-binding proteins such as Sos, resulting in the activation of KRas on late endosomes. PMID:17496910, PMID:19289794 References_end References_begin: MEK is continuously dephosphorylated by PP2A (PPP2CA), whose activity is stimulated by p38: p38 activity increases the physical association between PP2A and MEK/ERK complex. A direct interaction b
- RTK/Grb2/Sos/Ras/p14/MP1/C-Raf/MEK_complex: level 1 if sa240 = 1 and csa16 = 1 or csa19 = 1; otherwise 0
   inputs: RAF1 (activates), RTK/Grb2/Sos/Ras/p14/MP1/MEK_complex (activates), RTK/Grb2/Sos/Ras/p14/MP1/C-Raf/MEK/ERK_complex (activates)
   References_begin: Active KRas (on late endosomes) recruits Raf1 (C-Raf) to elicit a MAPK signalling pathway. RasGTP and Sur-8 allow dephosphorylation of N-ter 14-3-3 binding site of Raf (not modelled) and, thus, its recruitment. PMID:19289794, PMID:17496910 References_end References_begin: Activation of ERK pathway caused the dissociation of the MP1/ERK1 complex. MP1 constitutively binds MEK1, but releases ERK/MAPK after activation. This turnover could provide an amplification mechanism that translates low MEK activity into sustained ERK/MAPK activation, in which MP1 continues to supply MEK1 w
- p14/MP1/MEK_complex: level 1 if sa264 = 1 and csa14 = 1; otherwise 0
   inputs: MEK (activates), p14/MP1_complex (activates)
   References_begin: Formation of p14/MP1/MEK1 complex is required to activate the ERK cascade (and other processes) on late endosomes. PMID:17178906 References_end
- RTK/Grb2/Sos/Ras/p14/MP1/C-Raf/MEK/ERK_complex: level 1 if sa64 = 1 and csa18 = 1; otherwise 0
   inputs: ERK (activates), RTK/Grb2/Sos/Ras/p14/MP1/C-Raf/MEK_complex (activates)
   References_begin: Recruitment and phosphorylation of ERK1 on late endosomes. PMID:17496910 References_end
- RTK/Grb2/Sos/Ras_complex: level 1 if sa28 = 1 and csa6 = 1; otherwise 0
   inputs: RAS (activates), RTK/Grb2/Sos_complex (activates)
   References_begin: Sos mediates Ras activation. Interaction of Sos with Ras induces the formation of RasGTP from RasGDP. PMID:17496910 References_end
- ARRB1/MEK/ERKmon_complex: level 1 if csa44 = 1; otherwise 0
   inputs: GPCR/GRK/ARRB1/C-RAF/MEK/ERK_complex (activates)
   References_begin: The internalised GPCR receptor will finally be recycled into the cell membrane or be sent to lysosome for degradation (not modelled). PMID:19565474 References_end
- RTK/SRC/PLCG1_complex: level 1 if csa31 = 1 and sa166 = 1; otherwise 0
   inputs: RTK/SRC_complex (activates), PLCG1 (activates)
   References_begin: Among the signalling molecules recruited to phosphorylated LAT is PLCG. Shp-2 (not modelled) contributes to Ras signalling from the Golgi by stimulating the activation of Src family of kinases, and in turn, their substrate PLCG. PMID:16488589, PMID:17496910 References_end
- RTK/SRC_complex: level 1 if sa22 = 1 and sa171 = 1 and csa110 = 0; otherwise 0
   inputs: RTK (activates), SRC (activates), Ca2+/DAG/PKC_complex (inhibits)
   References_begin: In addition to Grb2/SOS, PLCG and SRC are also recruited to activated PTKRs at the PM. Activation of the TCR results in tyrosine phosphorylation of the ζ chain of the receptor by Src family kinases and the resulting phosphotyrosines serve to recruit ZAP-70 (not modelled) that in turn phosphorylates the scaffold protein LAT (not modelled) at multiple sites. Recruitment to the membrane and tyrosine phosphorylation enhance the enzymatic activity of PLC-g, leading to the formation of two second messengers, diacylglycerol (DAG) and inositol 1,4,5-trisphosphate (IP3). IP3 releases
- DAG/RASGRP1_complex: level 1 if sa169 = 1 and sa158 = 1; otherwise 0
   inputs: DAG_simple_molecule (activates), RASGRP1 (activates)
   References_begin: RasGRP1 is a C1-domain containing protein that is activated by DAG and Ca2+, in a manner analogous to members of the PKC family. PMID:17496910 DAG remains in the inner layer of the plasma membrane. It recruits Protein Kinase C (PKC) — a calcium-dependent kinase that phosphorylates many other proteins that bring about the changes in the cell. http://users.rcn.com/jkimball.ma.ultranet/BiologyPages/S/Second_messengers.html References_end
- Ca2+/DAG/RASGRP1_complex: level 1 if csa33 = 1 and sa275 = 1; otherwise 0
   inputs: DAG/RASGRP1_complex (activates), Ca2+_ion (activates)
   References_begin: Calcium liberated from internal stores by IP3 acts on the calcium- and DAG-sensitive RasGRP1 and causes it to translocate to the Golgi. PMID:16488589 References_end
- Ca2+/DAG/RASGRP1/RAS_complex: level 1 if sa28 = 1 and csa35 = 1; otherwise 0
   inputs: RAS (activates), Ca2+/DAG/RASGRP1_complex (activates)
   References_begin: RasGRP1 activates Golgi-associated Ras on this compartment. PMID:16488589 References_end
- Ca2+/DAG/RASGRP1/RAS/C-RAF_complex: level 1 if sa240 = 1 and csa37 = 1; otherwise 0
   inputs: RAF1 (activates), Ca2+/DAG/RASGRP1/RAS_complex (activates)
   References_begin: RasGTP and Sur-8 allow dephosphorylation of N-ter 14-3-3 binding site of Raf and, thus, its recruitment. PMID:17496910 Modelling choices: - usual mechanism of C-RAF recruitment. See recruitment of B-RAF by RAS on PM or recruitment of C-RAF by RAS on late endosomes. References_end
- SEF/MEK/ERK_complex: level 1 if sa264 = 1 and sa64 = 1 and sa214 = 1; otherwise 0
   inputs: MEK (activates), ERK (activates), SEF (activates)
   References_begin: Sef1, which is a putative transmembrane protein of the Golgi apparatus, seems to be a scaffold protein that recruits ERK1/2 and MEK1/2 to its vicinity and probably allows their activation by Golgi-localised Ras proteins. PMID:19565474 References_end
- ERK/GSK3B/RSK_complex: level 1 if sa259 = 1 and sa343 = 1 and sa326 = 1; otherwise 0
   inputs: ERK_phosphorylated_phosphorylated_Cytoplasm (activates), GSK3B_Cytoplasm (activates), RSK_phosphorylated_Cytoplasm (activates)
   References_begin: ERK phosphorylates GSK3B to facilitate phosphorylation of GSK3B by p90RSK (RSK), which leads to the inactivation of GSK3B. GSK3B docking to ERK and phosphorylation by ERK are required for inhibition of beta-catenin (CTNNB1) ubiquitination and therefore for its stabilisation. ERK, GSK3B and p90RSK (RSK) are in the same complex. PMID:16039586 References_end
- KSR1/MEK/ERKmon_complex: level 1 if csa12 = 1; otherwise 0
   inputs: RTK/Grb2/Sos/Ras/B-Raf/KSR1/MEK/ERK_complex (activates)
   References_begin: Docking of activated ERK to the KSR1 scaffold negatively regulates the interaction between KSR1 and B-Raf. PMID:19541618 References_end
- KSR1/MEK/ERKdim_complex: level 1 if csa61 = 1 and sa259 = 1; otherwise 0
   inputs: KSR1/MEK/ERKmon_complex (activates), ERK_phosphorylated_phosphorylated_Cytoplasm (activates)
   References_begin: Upon activation, scaffold proteins serve as platforms in which ERK dimers are assembled, forming complexes capable of interacting with and activating cognate cytoplasmic substrates. PMID:18775330 References_end
- DUSP5/ERK_complex: level 1 if sa260 = 1 and sa248 = 1; otherwise 0
   inputs: ERK_phosphorylated_phosphorylated_Nucleus (activates), DUSP5 (activates)
   References_begin: DUSP5 represents an inducible ERK-specific MKP and it functions as both a nuclear anchor and inactivator of ERK MAPK in mammalian cells. PMID:17052211 References_end
- SEF/MEK/ERKdim_complex: level 1 if csa43 = 1 and sa259 = 1; otherwise 0
   inputs: SEF/MEK/ERKmon_complex (activates), ERK_phosphorylated_phosphorylated_Cytoplasm (activates)
   References_begin: Upon activation, scaffold proteins serve as platforms in which ERK dimers are assembled, forming complexes capable of interacting with and activating cognate cytoplasmic substrates. Unlike many other scaffolds, ERK1/2 do not dissociate from Sef1 upon stimulation, and therefore, nuclear translocation of the Sef1 anchored fraction of ERK1/2 molecules is blocked. PMID:18775330, PMID:19565474 References_end
- SEF/MEK_complex: level 1 if (sa555 = 1 or sa397 = 1 or csa104 = 1 or csa103 = 1 or csa105 = 1) and csa43 = 1; otherwise 0
   inputs: SEF/MEK/ERKmon_complex (activates), PPP2CA_unknown (activates), p38_phosphorylated_phosphorylated_Cytoplasm (activates), Jun-Fos AP-1_complex (activates), Jun-Jun AP-1_complex (activates), Jun-ATF AP-1_complex (activates)
   References_begin: MEK is continuously dephosphorylated by PP2A (PPP2CA), whose activity is stimulated by p38: p38 activity increases the physical association between PP2A and MEK/ERK complex. A direct interaction between p38 and ERK has been proposed as a mechanism to inhibit ERK phosphorylation. AP-1 mediated gene expression inhibits ERK phosphorylation. PMID:18039929 Modelling choices: - here, the physical association between PP2A and ERK/MEK complex is not represented explicitly References_end
- Grb2/Sos_complex: level 1 if sa716 = 1 and sa717 = 1 and csa80 = 1; otherwise 0
   inputs: GRB2 (activates), SOS (activates), TGFBR1/TGFBR2_complex (activates)
   References_begin: Sos is recruited from the cytosol to the plasma membrane as a result of its constitutive interaction with Grb2. It is in an autoinhibited state. PMID:17496910 References_end
- ARRB1/MEK_complex: level 1 if (sa555 = 1 or sa397 = 1 or csa104 = 1 or csa103 = 1 or csa105 = 1) and csa66 = 1; otherwise 0
   inputs: ARRB1/MEK/ERKmon_complex (activates), PPP2CA_unknown (activates), p38_phosphorylated_phosphorylated_Cytoplasm (activates), Jun-Fos AP-1_complex (activates), Jun-Jun AP-1_complex (activates), Jun-ATF AP-1_complex (activates)
   References_begin: MEK is continuously dephosphorylated by PP2A (PPP2CA), whose activity is stimulated by p38: p38 activity increases the physical association between PP2A and MEK/ERK complex. A direct interaction between p38 and ERK has been proposed as a mechanism to inhibit ERK phosphorylation. AP-1 mediated gene expression inhibits ERK phosphorylation. PMID:18039929 Modelling choices: - here, the physical association between PP2A and ERK/MEK complex is not represented explicitly References_end
- DUSP6/ERK_complex: level 1 if sa259 = 1 and sa245 = 1; otherwise 0
   inputs: ERK_phosphorylated_phosphorylated_Cytoplasm (activates), DUSP6 (activates)
   References_begin: DUSP6 may capture activated ERK2, dephosphorylate it and anchor the inactive kinase in the cytoplasm. PMID:17052211 References_end
- RTK/Grb2/Sos_complex: level 1 if (sa709 = 1 or sa711 = 1) and csa21 = 1 and sa22 = 1 and csa110 = 0 and csa6 = 0; otherwise 0
   inputs: Grb2/Sos_complex (activates), RTK (activates), Ca2+/DAG/PKC_complex (inhibits), FRS2_phosphorylated (activates), SPRY_phosphorylated (activates), RTK/Grb2/Sos_complex (inhibits)
   References_begin: Grb2 is recruited to the plasma membrane by activated RTKs. Recruitment to the membrane and tyrosine phosphorylation enhance the enzymatic activity of PLC-g, leading to the formation of two second messengers, diacylglycerol (DAG) and inositol 1,4,5-trisphosphate (IP3). IP3 releases Ca2+ from internal stores, which in turn acts in concert with DAG to translocate protein kinase C (PKC) to the cell membrane and stimulate its enzymatic activity. FGF stimulation leads to phosphorylation of Shp2 on a tyrosine residue that forms a complex with an additional molecule of Grb2. Grb2/So
- KSR/MEK_complex: level 1 if csa12 = 1 or csa10 = 1 and csa3 = 1 or (sa555 = 1 or sa397 = 1 or csa104 = 1 or csa103 = 1 or csa105 = 1) and csa61 = 1; otherwise 0
   inputs: RTK/Grb2/Sos/Ras/B-Raf/KSR1/MEK/ERK_complex (activates), KSR1/MEK/IMP_complex (activates), RTK/Grb2/Sos/Ras_complex (activates), KSR1/MEK/ERKmon_complex (activates), PPP2CA_unknown (activates), p38_phosphorylated_phosphorylated_Cytoplasm (activates), Jun-Fos AP-1_complex (activates), Jun-Jun AP-1_complex (activates), Jun-ATF AP-1_complex (activates)
   References_begin: Docking of activated ERK to the KSR1 scaffold negatively regulates the interaction between KSR1 and B-Raf. PMID:19541618 Modelling choices: - from PMID 18775330 and 19114553, it seems clear that activated ERK is released from PM in the cytosol in complex with MEK and KSR1, in order to activate cPLA2. However, it is also known that activated ERK can be released alone in the cytoplasm, but we do not know if this is also valid for activation on PM. Thus, we model both cases. References_end References_begin: RasGTP interacts with IMP, cleaving it from KSR1. In this way, KSR1 can
- GPCR/GRK_complex_Early Endosomes: level 1 if csa44 = 1; otherwise 0
   inputs: GPCR/GRK/ARRB1/C-RAF/MEK/ERK_complex (activates)
   References_begin: The internalised GPCR receptor will finally be recycled into the cell membrane or be sent to lysosome for degradation (not modelled). PMID:19565474 References_end
- ARRB1/MEK/ERKdim_complex: level 1 if csa66 = 1 and sa259 = 1; otherwise 0
   inputs: ARRB1/MEK/ERKmon_complex (activates), ERK_phosphorylated_phosphorylated_Cytoplasm (activates)
   References_begin: Upon activation, scaffold proteins serve as platforms in which ERK dimers are assembled, forming complexes capable of interacting with and activating cognate cytoplasmic substrates. Beta-arrestin prevents the translocation of ERK into the nucleus, thereby reducing phosphorylation of nuclear substrates and consequently MAPK-dependent gene expression. PMID:18775330, PMID:19091303 References_end